Reaction: Mesoporphyrinogen IX + 3 O2 = mesoporphyrin IX + 3 H2O2
Mass and charge balanced.
Compounds:
- Mesoporphyrinogen IX (MNXM168306; sabiorkM:29149), C34H44N4O4, charge 0, SMILES CCC1=C2CC3=C(C)C(CC)=C(CC4=C(C)C(CCC(=O)O)=C(CC5=C(CCC(=O)O)C(C)=C(CC(=C1C)N2)N5)N4)N3
- O2 (MNXM735438; chebi:15379), O2, charge 0, SMILES O=O
- mesoporphyrin IX (MNXM726441; chebi:133626), C34H38N4O4, charge 0, SMILES CCC1=C(C)C2=N/C1=C\C1=C(C)C(CCC(=O)O)=C(/C=C3\N=C(/C=C4\N/C(=C\2)C(CC)=C4C)C(C)=C3CCC(=O)O)N1
- H2O2 (MNXM732620; chebi:16240), H2O2, charge 0, SMILES [H]OO[H]

The same reaction in each source database:
- SABIO-RK: 3 O2 + Mesoporphyrinogen IX = 3 H2O2 + Mesoporphyrin IX

Names: protoporphyrinogen oxidase
EC numbers: 1.3.3.4 (protoporphyrinogen oxidase)
Source identifiers: SABIO-RK 13676
MetaNetX MNXR132229
